Ortholog: 2,4,5-trichlorophenoxyacetic acid oxygenase 1
KEGG ortholog K15243
Symbol: tftA
EC: 1.14.13.-

[Reactions catalysed]
2,4,5-Trichlorophenoxyacetic acid + Oxygen + NADH + H+ <=> 2,4,5-Trichlorophenol + Glyoxylate + NAD+ + H2O (R05418)

[Pathways]
Chlorocyclohexane and chlorobenzene degradation (map00361)
Metabolic pathways (map01100)
Microbial metabolism in diverse environments (map01120)

[References]
Danganan CE et al. Nucleotide sequence and functional analysis of the genes encoding 2,4,5-trichlorophenoxyacetic acid oxygenase in Pseudomonas cepacia AC1100. Appl Environ Microbiol 60:4100-6 (1994) PMID:7527626
Kitagawa W et al. Novel 2,4-dichlorophenoxyacetic acid degradation genes from oligotrophic Bradyrhizobium sp. strain HW13 isolated from a pristine environment. J Bacteriol 184:509-18 (2002) doi:10.1128/JB.184.2.509-518.2002
